EHF
Type: protein
Organism: Homo sapiens
Identifier: Q9NZC4
Protein name: ETS homologous factor

Targets:
EHF increases the expression of SPRR1B by transcriptional regulation (indirect). PMID 12682075
EHF represses the expression of DCDC2 by transcriptional regulation (indirect). PMID 22733135